Synthetic pathway for compounds 4, 5a,b and 6a–j
Synthesis of New Macrocyclic Polyamides as Antimicrobial Agent Candidates. Osama I. Abd El-Salam, et al. Molecules. 2012 Dec;17(12):14510-14521. PMC6268893, SF2
